MNXR135474: reaction in the MetaNetX namespace

Reaction: L-serine (MNXM737787) = H2O (WATER)
Not balanced or not checked.
EC numbers: 3.2.1.110 (Transferred entry: 3.2.1.97)

The same reaction in each source database:
- ModelSEED rxn07060: H2O = L-Serine
